domoic acid biosynthetic gene cluster from Pseudo-nitzschia multistriata  (MIBiG BGC0003166)

Organism: Pseudo-nitzschia multistriata  (NCBI taxon 183589)
Biosynthetic class: terpene, Monoterpene (precursor GPP)
Locus: GCA_900660405.1. Evidence linking the locus to the compound: Correlation of genomic and metabolomic data [doi:10.1126/science.aau0382, doi:10.1038/s41467-018-07496-0]
Annotation: completeness partial, quality high, entry retired (Invalid locus information GCA_900660405.1).

Compounds
- domoic acid: also called domoate, L-Domoic acid; C15H21NO6, 311.1369 Da; class Terpenoid-alkaloid; moieties glutamate-derived; SMILES O=C(O)[C@H]1NCC(/C(C)=C\C=C\[C@@H](C)C(O)=O)[C@@H]1CC(O)=O; bioactivity: neurotoxic; structure evidence: Experimental values match with authentic standard [doi:10.1038/s41467-018-07496-0, doi:10.1111/nph.14557]; database ids pubchem:5282253

Annotated genes
- dabA (VEU44695.1): N-prenyltransferase
- dabC (VEU44694.1): kainoid synthase
- dabD (VEU44693.1): CYP450

References: doi:10.1126/science.aau0382, doi:10.1038/s41467-018-07496-0, doi:10.1111/nph.14557, PMID 1971709